Organism: Homo sapiens

Regulation collected from pathway and interaction resources:
- MYC (Myc proto-oncogene protein) activates [this gene product] [SPIKE; PMID 17093053]
- hsa-miR-1-3p targets the mRNA of [this gene product] [miRecords; PMID 15685193]
- Binding partners, no direction known: ATXN1 [HPRD, SPIKE; PMID 16713569]; CRK [DOMINO, SPIKE; PMID 17474147]; FYN [DOMINO, SPIKE; PMID 17474147]; TFIP11 [HINT, HuRI, IntAct; PMID 24304693, 32296183]

Intercellular roles and location: intracellular

Target: GCFC2
Identifier: P16383
Protein name: Intron Large complex component GCFC2